Pathway figure: Effect of Overexpression of Gamma-Tocopherol Methyltransferase on Alpha-Tocopherol and Fatty Acid Accumulation and Tolerance to Salt Stress during Seed Germination in Brassica napus L.
Paper: Effect of Overexpression of γ-Tocopherol Methyltransferase on α-Tocopherol and Fatty Acid Accumulation and Tolerance to Salt Stress during Seed Germination in Brassica napus L. Yuan Guo, et al. Int J Mol Sci. 2022 Dec;23(24):15933. PMC9784450, F1

Caption: Simplified schematic diagram showing the tocopherols biosynthetic pathway in plants: ① shikimic pathway; ② methylerythritol phosphate pathway; ③ phytol recycling pathway. TAT: tyrosine aminotransferase; HPP: p-hydroxyphenylpyruvic acid; PDS1 (HPPD): HPP dioxygenase; HGA: homogentisic acid; VTE5 (PK): phytol kinase; Phytyl-P: phytyl phosphate; VTE6 (PPK): phytyl phosphate kinase; GGPP: geranylgeranyl diphosphate; GGR: geranylgeranyl reductase; PDP: phytyl diphosphate; VTE2 (HPT): HGA phytyl transferase; MPBQ: 2-methyl-6-phytyl-1,4-benzoquinol; VTE3 (MPBQ-MT): MPBQ methyltransferase; SAM: S-adenosylmethionine; DMBPQ: 2,3-dimethyl-6-phytyl-1,4-benzoquinol; VTE1 (TC): tocopherol cyclase; VTE4 (γ-TMT): γ-tocopherol methyltransferase.
